NBPF3: innate immunity interactions
Curated in InnateDB. Organism: Homo sapiens.

- APP interacts with NBPF3 (physical association). protein array, PMID 21832049